An enzyme

Reaction
- dTDP-4-dehydro-6-deoxy-alpha-D-glucose = dTDP-4-dehydro-6-deoxy-alpha-D-gulose

Reactions in KEGG
- dTDP-4-oxo-6-deoxy-D-glucose <=> dTDP-4-oxo-6-deoxy-D-allose (R06437)

Substrates
- dTDP-4-dehydro-6-deoxy-alpha-D-glucose

Products
- dTDP-4-dehydro-6-deoxy-alpha-D-gulose

Pathways
- Polyketide sugar unit biosynthesis (map00523)
- Metabolic pathways (map01100)
- Biosynthesis of secondary metabolites (map01110)

The enzyme described above: dTDP-4-dehydro-6-deoxy-D-glucose 3-epimerase
EC 5.1.3.27
Class: Isomerases > Racemases and epimerases > Acting on carbohydrates and derivatives
Systematic name: dTDP-4-dehydro-6-deoxy-alpha-D-glucose 3-epimerase
Also called: dTDP-deoxyglucose 3-epimerase; dTDP-4-keto-6-deoxy-D-glucose 3-epimerase; dTDP-4-keto-6-deoxyglucose 3-epimerase; gerF (gene name); tylJ (gene name); chmJ (gene name); mydH (gene name)

Comment
- The enzyme is involved in the biosynthetic pathway of dTDP-6-deoxy-alpha-D-allose, which is converted to mycinose after attachment to the aglycones of several macrolide antibiotics, including tylosin, chalcomycin, dihydrochalcomycin, and mycinamicin II.

Orthologs
- dTDP-4-dehydro-6-deoxy-D-glucose 3-epimerase (tylJ, gerF, K13312)
- dTDP-4-dehydro-6-deoxy-D-glucose 3-epimerase (novW, K19855)

History
- EC 5.1.3.27 created 2013

References
- Sohng JK et al. Cloning, expression, and biological function of a dTDP-deoxyglucose epimerase (gerF) gene from Streptomyces sp. GERI-155. Biotechnol Lett 26:185-91 (2004) PMID:15049360
- Thuy TT et al. Biosynthesis of dTDP-6-deoxy-beta-D-allose, biochemical characterization of dTDP-4-keto-6-deoxyglucose reductase (GerKI) from Streptomyces sp. KCTC 0041BP. Glycobiology 17:119-26 (2007) PMID:17053005
- Kubiak RL et al. Structural and functional studies on a 3'-epimerase involved in the biosynthesis  of dTDP-6-deoxy-D-allose. Biochemistry 51:9375-83 (2012) PMID:23116432
